MNXR198282: Na+/Acetate symport (periplasm)

Reaction: acetate [side 1] + Na(+) [side 1] = acetate [side 2] + Na(+) [side 2]
Mass and charge balanced. Transport between compartments.
Compounds:
- acetate (MNXM26; chebi:30089), C2H3O2, charge -1, SMILES CC(=O)[O-]
- Na(+) (MNXM27; chebi:29101), Na, charge 1, SMILES [Na+]

The same reaction in each source database:
- BiGG ACt4pp (Na+/Acetate symport (periplasm)): Acetate [cytosol] + Sodium [cytosol] = Acetate [periplasm] + Sodium [periplasm]
- BiGG r0881 (Active transport): Acetate [cytosol] + Sodium [cytosol] = Acetate [extracellular] + Sodium [extracellular]
- MetaCyc RXN0-1981 (acetate:Na+ symport): acetate [outside] + Na+ [outside] <=> acetate [inside] + Na+ [inside]
- Rhea 27814: acetate(in) + Na(+)(in) = acetate(out) + Na(+)(out)
- ModelSEED rxn08062 (Na+/Acetate symport (periplasm); ACt4pp; Na+/Acetate symport; acetate transport in via protonsodium symport; acetate:Na+ symport): Acetate [outside] + Na+ [outside] = Acetate [inside] + Na+ [inside]
- ModelSEED rxn30452 (acetate transport in via protonsodium symport; ACt4; Na+/Acetate symport; acetate:Na+ symport): Acetate [outside] + Na+ [outside] = Acetate [inside] + Na+ [inside]
- VMH r0881: Sodium [extracellular] + Acetate [extracellular] => Sodium [cytosol] + Acetate [cytosol]
